Neurodevelopmental disorder with microcephaly
KEGG disease H02461
Category: Congenital malformation

Neurodevelopmental disorder (NED) with microcephaly is a group of syndromic neurodevelopmental disorders. Most of them have complications in addition to microcephaly. Several underlying genetic causes of these diseases have been identified.

Genes:
* (NEDMEBA) TRAPPC6B (trafficking protein particle complex subunit 6B)
* (NDMSBA) PLAA (phospholipase A2 activating protein)
* (NEDMABA) SMPD4 (sphingomyelin phosphodiesterase 4)
* (NEDAHM) SVBP (small vasohibin binding protein)
* (NEDMCMS) TMX2 (thioredoxin related transmembrane protein 2)
* (NEDMEHM) MTHFS (methenyltetrahydrofolate synthetase)
* (NMIHBA) PRUNE1 (prune exopolyphosphatase 1)
* (NEDHYMS) ADARB1 (adenosine deaminase RNA specific B1)
* (NEDSEBA) EXOC7 (exocyst complex component 7)
* (NEDMISB) EXOC8 (exocyst complex component 8)
* (NEDSOSB) SEC31A (SEC31 homolog A, COPII component)
* (NEDMSC) VPS50 (VPS50 subunit of EARP/GARPII complex)
* (NEDMHS) CPSF3 (cleavage and polyadenylation specific factor 3)
* (NEDMIMS) CHKA (choline kinase alpha)
* (NEDMISS) TRAPPC10 (trafficking protein particle complex subunit 10)
* (NEDMVIC) DOHH (deoxyhypusine hydroxylase)
* (NEDSMBA) PPFIBP1 (PPFIB scaffold protein 1)
* (NEDMISH) FLVCR1 (FLVCR choline and heme transporter 1)

Parent group:
* Syndromic neurodevelopmental disorder

Subgroups:
* NED with microcephaly, epilepsy, and brain atrophy (NEDMEBA)
* NED with progressive microcephaly, spasticity, and brain anomalies (NDMSBA)
* NED with microcephaly, arthrogryposis, and structural brain anomalies (NEDMABA)
* NED with ataxia, hypotonia, and microcephaly (NEDAHM)
* NED with microcephaly, cortical malformations, and spasticity (NEDMCMS)
* NED with microcephaly, epilepsy, and hypomyelination (NEDMEHM)
* NED with microcephaly, hypotonia, and variable brain anomalies (NMIHBA)
* NED with hypotonia, microcephaly, and seizures (NEDHYMS)
* NED with seizures and brain atrophy (NEDSEBA)
* NED with hypotonia, microcephaly, seizures, and brain atrophy (NEDMISB)
* NED with spastic quadriplegia, optic atrophy, seizures, and structural brain anomalies (NEDSOSB)
* NED with microcephaly, seizures, and neonatal cholestasis (NEDMSC)
* NED with microcephaly, hypotonia, nystagmus, and seizures (NEDMHS)
* NED with microcephaly, movement abnormalities, and seizures (NEDMIMS)
* NED with microcephaly, short stature, and speech delay (NEDMISS)
* NED with microcephaly, cerebral atrophy, and visual impairment (NEDMVIC)
* NED with seizures, microcephaly, and brain abnormalities (NEDSMBA)
* NED with microcephaly, absent speech, and hypotonia (NEDMISH)

Classification:
* Human diseases in ICD-11 classification > 20 Developmental anomalies > Multiple developmental anomalies or syndromes > LD20  Syndromes with central nervous system anomalies as a major feature
* Human diseases in ICD-11 classification > 20 Developmental anomalies > LD90  Conditions with disorders of intellectual development as a relevant clinical feature

Cross-references:
* ICD-11: LD90.Y LD20.2
* OMIM: 617862 617527 618622 618569 618730 618367 617481 618862 619072 619076 618651 619685 619876 620023 620027 620038 620066 620024 621060

References:
* Marin-Valencia I et al. A homozygous founder mutation in TRAPPC6B associates with a neurodevelopmental disorder characterised by microcephaly, epilepsy and autistic features. J Med Genet 55:48-54 (2018) PMID:28626029 [NEDMEBA]
* Hall EA et al. PLAA Mutations Cause a Lethal Infantile Epileptic Encephalopathy by Disrupting Ubiquitin-Mediated Endolysosomal Degradation of Synaptic Proteins. Am J Hum Genet 100:706-724 (2017) PMID:28413018 [NDMSBA]
* Magini P et al. Loss of SMPD4 Causes a Developmental Disorder Characterized by Microcephaly and Congenital Arthrogryposis. Am J Hum Genet 105:689-705 (2019) PMID:31495489 [NEDMABA]
* Iqbal Z et al. Loss of function of SVBP leads to autosomal recessive intellectual disability, microcephaly, ataxia, and hypotonia. Genet Med 21:1790-1796 (2019) PMID:30607023 [NEDAHM]
* Ghosh SG et al. Recurrent homozygous damaging mutation in TMX2, encoding a protein disulfide isomerase, in four families with microlissencephaly. J Med Genet 57:274-282 (2020) PMID:31586943 [NEDMCMS]
* Rodan LH et al. 5,10-methenyltetrahydrofolate synthetase deficiency causes a neurometabolic disorder associated with microcephaly, epilepsy, and cerebral hypomyelination. Mol Genet Metab 125:118-126 (2018) PMID:30031689 [NEDMEHM]
* Zollo M et al. PRUNE is crucial for normal brain development and mutated in microcephaly with neurodevelopmental impairment. Brain 140:940-952 (2017) PMID:28334956 [NMIHBA]
* Tan TY et al. Bi-allelic ADARB1 Variants Associated with Microcephaly, Intellectual Disability, and Seizures. Am J Hum Genet 106:467-483 (2020) PMID:32220291 [NEDHYMS]
* Halperin D et al. SEC31A mutation affects ER homeostasis, causing a neurological syndrome. J Med Genet 56:139-148 (2019) PMID:30464055 [NEDSOSB]
* Coulter ME et al. Regulation of human cerebral cortical development by EXOC7 and EXOC8, components of the exocyst complex, and roles in neural progenitor cell proliferation and survival. Genet Med 22:1040-1050 (2020) PMID:32103185 [NEDSEBA, NEDMISB]
* Schneeberger PE et al. Biallelic variants in VPS50 cause a neurodevelopmental disorder with neonatal cholestasis. Brain 144:3036-3049 (2021) PMID:34037727 [NEDMSC]
* Arnadottir GA et al. Population-level deficit of homozygosity unveils CPSF3 as an intellectual disability syndrome gene. Nat Commun 13:705 (2022) PMID:35121750 [NEDMHS]
* Klockner C et al. Bi-allelic variants in CHKA cause a neurodevelopmental disorder with epilepsy and microcephaly. Brain 145:1916-1923 (2022) PMID:35202461 [NEDMIMS]
* Rawlins LE et al. Biallelic variants in TRAPPC10 cause a microcephalic TRAPPopathy disorder in humans and mice. PLoS Genet 18:e1010114 (2022) PMID:35298461 [NEDMISS]
* Ziegler A et al. Bi-allelic variants in DOHH, catalyzing the last step of hypusine biosynthesis, are associated with a neurodevelopmental disorder. Am J Hum Genet 109:1549-1558 (2022) PMID:35858628 [NEDMVIC]
* Rosenhahn E et al. Bi-allelic loss-of-function variants in PPFIBP1 cause a neurodevelopmental disorder with microcephaly, epilepsy, and periventricular calcifications. Am J Hum Genet 109:1421-1435 (2022) PMID:35830857 [NEDSMBA]
* Calame DG et al. Biallelic variation in the choline and ethanolamine transporter FLVCR1 underlies a severe developmental disorder spectrum. Genet Med 27:101273 (2025) PMID:39306721 [NEDMISH]
